WNK4 (WNK lysine deficient protein kinase 4)
Signalling relations curated in SPIKE. Organism: Homo sapiens.

Interacts with: OXSR1 [PMID 17721439]; BCL6 (Y2H) [PMID 17145710]